Pathway: protoheme biosynthesis
Organism: Brucella abortus (strain S19)

Class: Porphyrin-containing compound metabolism

Sub-pathway: protoheme from protoporphyrin-IX
Step 1 of 1: Ferrochelatase, gene hemH (BAbS19_II00700), UniProt B2SCP3, EC 4.98.1.1
  heme b + 2 H(+) = protoporphyrin IX + Fe(2+) [RHEA:22584]
  Location: Cytoplasm
  Function: Catalyzes the ferrous insertion into protoporphyrin IX.
  Evidence for the pathway: by sequence model
